IL15: pathway-derived functional interactions
Reactome functional interaction network. Organism: Homo sapiens.

- IL15 acts on [catalysis, same complex, shared input] SHC1.
- IL15 acts on [catalysis] IRS1, IRS2, PIK3CB, SLA2, SOS1, SOS2.
- IL15 is functionally linked, without direction, to [same complex, shared input] CXCR1, CXCR2, GAB2, GRB2, IL10RA, IL11RA, IL12RB1, IL12RB2, IL13RA1, IL13RA2, IL15RA, IL20RA, IL23A, IL2RA, IL2RB, IL2RG, IL3RA, IL4R, IL5RA, IL6ST, JAK1, JAK3, STAT3.